Pathway: dTMP biosynthesis via salvage pathway
Organism: Shewanella baltica (strain OS185)

Class: Pyrimidine metabolism

Sub-pathway: dTMP from thymine
Step 1 of 2: Thymidine phosphorylase, gene deoA (Shew185_3229), UniProt A6WRB7, EC 2.4.2.4
  thymidine + phosphate = 2-deoxy-alpha-D-ribose 1-phosphate + thymine [RHEA:16037]
  Evidence for the pathway: by sequence model
